Relations of Homo sapiens BDP1 in Comparative Toxicogenomics Database, through Pathway Commons
This database curates links between chemicals and genes. Its gene-to-gene pairs are inferred by rule, often only because both genes are linked to the same chemical, so the cited papers may not show a direct effect.

BDP1 has its expression controlled by NOG [PMID 27188386].
BDP1 is affected by 17beta-estradiol [PMID 31614463]; 2,3,7,8-tetrachlorodibenzodioxine [PMID 22574217, 29704546]; Arsenic [PMID 25304211]; CH-223191 [PMID 29704546]; FR900359 [PMID 37730182]; N(alpha)-methyl-L-tryptophan [PMID 31054353]; Resveratrol [PMID 23557933]; aflatoxin M1 [PMID 30928695]; benzo[a]pyrene diol epoxide I [PMID 19150397, 26238291]; butanal [PMID 26079696]; cadmium dichloride [PMID 26472689]; clorgyline [PMID 19691856]; copper(II) sulfate [PMID 19549813]; coumarin [PMID 35688186]; diuron [PMID 35967413]; dorsomorphin [PMID 27188386]; doxorubicin [PMID 29803840]; geldanamycin [PMID 26705709]; methylmercury chloride [PMID 28001369]; perfluorooctane-1-sulfonic acid [PMID 27153767]; polychlorobiphenyl [PMID 21334430]; sunitinib [PMID 31533062]; thimerosal [PMID 27188386]; trichostatin A [PMID 24935251, 26272509, 27188386]; valproic acid [PMID 23527032, 24935251, 29154799, 29427782].
BDP1 is affected by vorinostat [PMID 27188386].